MNXR134393: R03872

Reaction: methylmalonate = 2-methyl-3-oxopropanoate
Not balanced or not checked.

The same reaction in each source database:
- ModelSEED rxn02731 (R03872): Methylmalonate = 3-Oxo-2-methylpropanoate
